Organisms with evidence: Hordeum vulgare
Source: PlantCyc 17.0

Steps:
1. L-tryptophan => 3-(aminomethyl)indole
   no enzyme is linked to this step in the database
2. S-adenosyl-L-methionine + 3-(aminomethyl)indole => H+ + (1H-indol-3-yl)-N-methylmethanamine + S-adenosyl-L-homocysteine (EC 2.1.1.-)
   enzyme: 3-aminomethylindole N-methyltransferase [Hordeum vulgare], encoded by HvCOMT; evidence: PMID 16930646. Note: The enzyme is encoded by a single copy gene in barley. The gene was previously suggested to be a caffeic acid O-methyltransferase. Enzyme characterization of the recombinant protein later proved it is instead a N-methyltransferase that uses both AMI and MAMI as methyl acceptors.
3. S-adenosyl-L-methionine + (1H-indol-3-yl)-N-methylmethanamine => H+ + gramine + S-adenosyl-L-homocysteine (EC 2.1.1.-)
   enzyme: N-methyl-3-aminomethylindole N-methyltransferase [Hordeum vulgare], encoded by HvCOMT; evidence: PMID 16930646. Note: The enzyme is encoded by a single copy gene in barley. The gene was previously suggested to be a caffeic acid O-methyltransferase. Enzyme characterization of the recombinant protein later proved it is instead a N-methyltransferase that uses both AMI and MAMI as methyl acceptors.

Genes (1): HvCOMT

This is the pathway gramine biosynthesis

Identifier: PWY-5467
Pathway class: Indole Alkaloid Biosynthesis
Expected taxonomic range: commelinids
References: PMID 16930646, 16664431, 11673626, 7020159

Summary:
Gramine is a simple indole alkaloid. It is found in certain wild and cultivated barley lines. Accumulation of gramine in barley is subjected to both developmental and environmental control. The highest content of gramine is found in young leaves, particularly in the first leaf. Each successive leaf contains less gramine. Heat can induce the accumulation of gramine, but only if the leaves were expanding while exposed to high temperature. In barley, gramine was reported as an antifungal defense compound[PMID 11673626], and was anti-aphids. Gramine was also reported toxic to Meadow voles (filed mice)[PMID 7020159]. Gramine is synthesized from tryptophan via 3-aminomethylindole (AMI), involving two well-characterized N-methylation steps. Yet the step from trytophan to AMI is still not well characterized, except that it was thought to be the rate-limiting step[PMID 16664431].
